Model deciphers molecular mechanisms by which PRMT5/p44 controls cell growth
Protein arginine methyltransferase 5 regulates multiple signaling pathways to promote lung cancer cell proliferation. Xiumei Sheng, et al. BMC Cancer. 2016;16:567. PMC4970276, Fig. 8

A model deciphers molecular mechanisms by which PRMT5/p44 controls cell growth. PRMT5/p44 promotes cell cycle progression from G1 to S phase by increasing Rb phosphorylation and inhibiting p21 expression. PRMT5/p44 alters expression of oncogenes and tumor suppressors, which initiates cell growth. PRMT5/p44 also regulates cell growth and differentiation through the TGFβ signaling pathway

Text mining of the figure suggests these Homo sapiens genes: PRMT5, ERBB3, ERBB2, GLIPR1, BTG2
